Kinase: ARAF (A-Raf proto-oncogene, serine/threonine kinase)
Species: Homo sapiens
Database: PhosphoSitePlus kinase-substrate dataset
Notation: residue and position, then seven residues on each side, with modifiable residues in lower case

Substrates (3):
- MAP2K1 (mitogen-activated protein kinase kinase 1): S222 LIDsMANsFVGtRSY in Pkinase (in vivo and in vitro); S218 VsGQLIDsMANsFVG in Pkinase (in vivo and in vitro)
- BAD (BCL2 associated agonist of cell death): S99 PFrGrsRsAPPNLWA in Bcl-2_BAD (in vitro); S75 EIRsRHssyPAGtED in Bcl-2_BAD (in vitro); S118 GRELRRMsDEFVDsF in Bcl-2_BAD (in vitro)
- NHERF2 (NHERF family PDZ scaffold protein 2): S303 QEsGLHLsPtAAEAK in EBP50_C (in vivo)
